# Povidone-iodine (JP18/USP)
KEGG drug D00863
Also called: Betadine (TN)

## Properties
- Formula: xI2. (C6H9NO)n

## Efficacy
- Disinfectant

## Classification
- Anatomical Therapeutic Chemical (ATC) classification > D DERMATOLOGICALS > D08 ANTISEPTICS AND DISINFECTANTS > D08A ANTISEPTICS AND DISINFECTANTS > D08AG Iodine products > D08AG02 Povidone-iodine
- Anatomical Therapeutic Chemical (ATC) classification > D DERMATOLOGICALS > D09 MEDICATED DRESSINGS > D09A MEDICATED DRESSINGS > D09AA Medicated dressings with antiinfectives > D09AA09 Povidone-iodine
- Anatomical Therapeutic Chemical (ATC) classification > D DERMATOLOGICALS > D11 OTHER DERMATOLOGICAL PREPARATIONS > D11A OTHER DERMATOLOGICAL PREPARATIONS > D11AC Medicated shampoos > D11AC06 Povidone-iodine
- Anatomical Therapeutic Chemical (ATC) classification > G GENITO URINARY SYSTEM AND SEX HORMONES > G01 GYNECOLOGICAL ANTIINFECTIVES AND ANTISEPTICS > G01A ANTIINFECTIVES AND ANTISEPTICS, EXCL. COMBINATIONS WITH CORTICOSTEROIDS > G01AX Other antiinfectives and antiseptics > G01AX11 Povidone-iodine
- Anatomical Therapeutic Chemical (ATC) classification > R RESPIRATORY SYSTEM > R02 THROAT PREPARATIONS > R02A THROAT PREPARATIONS > R02AA Antiseptics > R02AA15 Povidone-iodine
- Anatomical Therapeutic Chemical (ATC) classification > S SENSORY ORGANS > S01 OPHTHALMOLOGICALS > S01A ANTIINFECTIVES > S01AX Other antiinfectives > S01AX18 Povidone-iodine
- Therapeutic category of drugs in Japan > 2  Agents affecting individual organs > 22  Respiratory organ agents > 226  Gargles > 2260  Gargles
- Therapeutic category of drugs in Japan > 2  Agents affecting individual organs > 26  Epidermides > 261  Antimicrobial agents > 2612  Iodates
- Classification of Japanese OTC drugs > Agents for respiratory organs > 27 Gargles
- Classification of Japanese OTC drugs > Agents for integumentary system > 54 Disinfectants (incl. special bandages)
- Classification of Japanese OTC drugs > Agents for dental and stomatological use > 73 Stomatologic and laryngologic remedies (incl. toche without claims for cough and phlegm)
- Risk category of Japanese OTC drugs > Third-class OTC drugs > Inorganic and organic chemicals > Povidone-Iodine
- Drugs listed in the Japanese Pharmacopoeia > Chemicals
- Rx-to-OTC switch list in the USA [br08315.html]

## Comment
- Same as: C08043
- Therapeutic category: 2260 2612
- ATC code: D08AG02 D09AA09 D11AC06 G01AX11 R02AA15 S01AX18
- Product: D00863<JP/US>
- Product (mixture): D04812<JP>

## Cross-references
- CAS: 25655-41-8
- PubChem: 7847928
- NIKKAJI: J2.215.065K
